Pathway figure: Ras activation in response to phorbol ester proceeds independently of the EGFR via an unconventional nucleotide-exchange factor system in COS-7 cells
Paper: Ras activation in response to phorbol ester proceeds independently of the EGFR via an unconventional nucleotide-exchange factor system in COS-7 cells. Ignacio Rubio, et al. Biochem J. 2006 Sep 1;398(Pt 2):243-256. PMC1550314, Scheme 1
Possible Homo sapiens genes, matched automatically to the figure's text: EGFR, HBEGF, GRB2

Caption: For reasons of clarity, two populations of EGFR are shown, one driving basal Ras-GTP formation, the second being targeted and transactivated in response to PMA (TPA). However, it is important to note that this study does not provide any evidence for the existence of different EGFR populations. The exact point of entry of ROS into the pathway is unknown.
